D-mannose 6-phosphate (Homo sapiens): relations recorded in Recon X
The pairs below are inferred automatically from reactions and complexes. Any citations are for those, not for the pair itself.

D-mannose 6-phosphate is produced from D-fructose 6-phosphate(2-); D-mannose [PMID 7061426, 7150652, 8717435, 16906315]; D-mannose 1-phosphate; ITP(3-) [PMID 7061426, 7150652, 8717435, 16906315]; dATP(4-) [PMID 7061426, 7150652, 8717435, 16906315].
D-mannose 6-phosphate is used to produce D-fructose 6-phosphate(2-); D-mannose 1-phosphate.
D-mannose 6-phosphate reacts with phosphoenolpyruvate [PMID 10749855].